n-butoxyethanol
Xenopus laevis, Comparative Toxicogenomics Database, MeSH C017096

Effects on cell and tissue processes:
- [cumene co-treated with terics co-treated with Nonidet P-40 co-treated with Ethylene Glycol co-treated with n-butoxyethanol co-treated with naphthalene] results in decreased cellular response to virus, in Kidney (PMID 30011011)
- [[cumene co-treated with terics co-treated with Nonidet P-40 co-treated with Ethylene Glycol co-treated with n-butoxyethanol co-treated with naphthalene] results in decreased cellular response to virus] which results in decreased expression of TNF.L mRNA, in Kidney (PMID 30011011)
- [cumene co-treated with terics co-treated with Nonidet P-40 co-treated with Ethylene Glycol co-treated with n-butoxyethanol co-treated with naphthalene] affects regulation of defense response to virus by host, in Kidney (PMID 30011011)
- [[cumene co-treated with terics co-treated with Nonidet P-40 co-treated with Ethylene Glycol co-treated with n-butoxyethanol co-treated with naphthalene] affects regulation of defense response to virus by host] which results in decreased expression of TNF.L mRNA, in Kidney (PMID 30011011)
